Type: protein
Organism: Homo sapiens

Curated causal relations that act on it:
ATG101 (Autophagy-related protein 101) up-regulates [this protein] by binding.
  Evidence (PMID 19597335; Homo sapiens): Furthermore, atg101 is important for the stability and basal phosphorylation of [this protein] and ulk1

ULK1 (Serine/threonine-protein kinase ULK1) up-regulates [this protein] by phosphorylation.
  Evidence (PMID 19211835; Homo sapiens): Ulks directly phosphorylate [this protein]

ULK2 (Serine/threonine-protein kinase ULK2) up-regulates [this protein] by phosphorylation.
  Evidence (PMID 19225151; Homo sapiens): Ulks directly phosphorylates [this protein].

OFD1 (Centriole and centriolar satellite protein OFD1) destabilizes [this protein] by binding.
  Evidence (PMID 34027042; Homo sapiens): The OFD1 protein inhibits autophagosome biogenesis by selective autophagy-mediated degradation of Autophagy Related 13 ([this protein]), a component of the unc-51-like kinase (ULK1) autophagy initiation complex.

MTOR (Serine/threonine-protein kinase mTOR) down-regulates [this protein] by phosphorylation.
  Evidence (PMID 19211837; Homo sapiens): Mtor phosphorylates a mammalian homologue of [this protein] and the mammalian atg1 homologues ulk1 and ulk2.

Regulated entity: ATG13
Identifier: O75143
Protein name: Autophagy-related protein 13